Organism: Sinorhizobium meliloti SM11
Source: CollecTF

Activated targets (3):
- SM11_chr0295: site TCCCCGACAAGTCCCACGCAAGATT at NC_017325.1:307640-307664, Beta-gal reporter assay, DNAse footprinting, Multiple sequence alignment (MSA), Western blot (quantitative) expression analysis, PMID 16980496
- SM11_chr0282: site CCCTTCGCCAAGTTCGCGCAAGTTT at NC_017325.1:294146-294170, Beta-gal reporter assay, DNAse footprinting, Multiple sequence alignment (MSA), Western blot (quantitative) expression analysis, PMID 16980496
- SM11_chr0312: site GCTGCCGCTTGCATCGCGCTTT at NC_017325.1:321427-321448, Beta-gal reporter assay, DNAse footprinting, Multiple sequence alignment (MSA), Western blot (quantitative) expression analysis, PMID 16980496

Repressed targets (1):
- SM11_chr0317: site GCGTTAACTTTTCAACATCATGTTAGTGGTAAGGTTAACGATCACCC at NC_017325.1:326774-326820, Beta-gal reporter assay, DNAse footprinting, Growth curve analysis, Multiple sequence alignment (MSA), Western blot (quantitative) expression analysis, PMID 16980496

Regulon: Rem regulon
Regulator gene: F7X8H2
